Organism: Homo sapiens

Regulation collected from pathway and interaction resources:
- Signalling regulators without a cited paper, each activates [this gene product]: PPID [KEGG-MEDICUS]
- Binding partners, no direction known: DDX24 [HPRD, SPIKE; PMID 16169070]

Intercellular roles and location: intracellular, transmembrane

Target: VDAC3
Identifier: Q9Y277
Protein name: Non-selective voltage-gated ion channel VDAC3